iMsOB3b (BioModels BIOMD0000001081): genome-scale metabolic model of an unnamed organism

The model has 1041 reactions, 1020 metabolites and 682 genes. Metabolites by compartment: cytoplasm 874, extracellular 75, periplasm 71.

Subsystems (reactions, genes):
- Reactions with no subsystem: 823, 583
- Transport reactions: 122, 99
- Exchange and demand reactions: 96, 0

Biomass reaction Methylobacterium extorquens strain AM1 core biomass equation: 0.034671 1 4 beta D glucosyl 10u + 0.033189 N acetyl D glucosamine + 0.0002196 coenzyme_B12 + 1.1034 L alanyl tRNA Ala + 0.0002196 S adenosyl L methionine + 0.00078936 AMP + 0.24101 L arginyl tRNA Arg + 0.24971 L asparaginyl tRNA Asn + 0.24779 L aspartyl tRNA Asp + 53.8228 ATP + 0.0002196 biotin + 0.00495 Ca2 + 0.00495 Cl + 0.0002196 CoA + 0.086994 CTP + 0.0033 Cu2 + 0.00097594 L cysteinyl tRNA Cys + 0.015288 dATP + 0.033249 dCTP + 0.033249 dGTP + 0.0001 diphosphoundecaprenyl GlcNAc MurNAc pentapeptide + 6.036e-05 di trans poly cis undecaprenyl diphosphate + 0.015288 dTTP + 0.0002196 FAD + 0.00737 Fe2 + 0.0002196 FMN + 0.2774 L glutaminyl tRNA Gln + 0.27528 L glutamyl tRNA Glu + 1.1725 glycyl tRNA Gly + 0.0002196 glutathione + 0.086994 GTP + 53.7004 H2O + 0.00033 tetrahydromethanopterin + 0.0002196 heme_d + 0.0002196 heme_o + 0.067763 L histidyl tRNA His + 0.20857 L isoleucyl tRNA Ile + 0.18447 K + 0.0001 KDO2 lauroyl lipid IVA + 0.39695 L leucyl tRNA Leu + 0.25754 L lysyl tRNA Lys + 0.056309 L methionyl tRNA Met + 0.00825 Mg2 + 0.0033 Mn2 + 0.0033 molybdate + 0.0002196 molybdopterin guanine dinucleotide + 0.00407 Na + 0.0027535 NAD + 0.0016711 NADH + 0.00093984 NADP + 0.0015022 NADPH + 0.01232 NH3 + 0.27738 Poly beta hydroxybutyrate + 0.0022561 phosphatidylethanolamine dihexadecanoyl + 0.002274 phosphatidylethanolamine dihexadec 9 enoyl + 0.0021774 phosphatidylethanolamine dioctadecanoyl + 0.035412 phosphatidylethanolamine dioctadec 9 enoyl + 0.00099536 phosphatidylglycerol dihexadecanoyl + 0.0010032 phosphatidylglycerol dihexadec 9 enoyl + 0.00096064 phosphatidylglycerol dioctadecanoyl + 0.015623 phosphatidylglycerol dioctadec 9 enoyl + 0.13596 L phenylalanyl tRNA Phe + 0.31084 L prolyl tRNA Pro + 6.6355e-05 phosphatidyl L serine dihexadecanoyl + 6.6898e-05 phosphatidyl L serine dihexadec 9 enoyl + 6.4038e-05 phosphatidyl L serine dioctadecanoyl + 0.0010415 phosphatidyl L serine dioctadec 9 enoyl + 0.045376 putrescine + 0.0002196 pyridoxal 5 phosphate + 0.0002196 UQH2 + 0.61021 L_rhamnose + 0.3101 L seryl tRNA Ser + 0.0002196 siroheme + 0.00407 SO42 + 0.0003864 spirilloxanthin + 8.184e-05 tetrahydrofolate + 0.0002196 thiamine_diphosphate + 0.30765 L threonyl tRNA Thr + 0.035522 trehalose + 0.00060401 L tryptophyl tRNA Trp + 0.075485 L tyrosyl tRNA Tyr + 0.040008 UTP + 0.42003 L valyl tRNA Val + 0.0033 Zn2 => 53.6983 ADP + 53.6983 H + 53.6961 phosphate + 0.345915 diphosphate